# 20,21-Diprenylterpendole I + 3 Oxygen + 3 NADPH + 3 H+ <=> Lolitriol + 3 NADP+ + 4 H2O
KEGG reaction R10367

## Equation
20,21-Diprenylterpendole I + 3 Oxygen + 3 NADPH + 3 H+ <=> Lolitriol + 3 NADP+ + 4 H2O

## Compounds
- H2O (C00001, H2O)
- NADPH (C00005, C21H30N7O17P3)
- NADP+ (C00006, C21H29N7O17P3)
- Oxygen (C00007, O2)
- H+ (C00080, H)
- 20,21-Diprenylterpendole I (C20532, C37H51NO5)
- Lolitriol (C20548, C37H49NO7)

## Substrate-product pairs
- NADPH / NADP+ (RC00001)
- 20,21-Diprenylterpendole I / Lolitriol (RC03248)

## Pathways
- Indole diterpene alkaloid biosynthesis (map00403)
- Biosynthesis of secondary metabolites (map01110)

## Enzymes
- (EC 1.14.13.-)

## Orthologs
- cytochrome P450 monooxygenase (LTMJ, K18395)

## Comment
- cytochrome P450 monooxygenase, LtmJ
